FCERI mediated Ca+2 mobilization

Organism: Homo sapiens
Source: Reactome R-HSA-2871809

Increase of intracellular calcium in mast cells is most crucial for mast cell degranulation. Elevation of intracellular calcium is achieved by activation of PLC-gamma. Mast cells express both PLC-gamma1 and PLC-gamma2 isoforms and activation of these enzymes leads to conversion of phosphatidylinositol 4,5-bisphosphate (PIP2) into inositol triphosphate (IP3) and diacylglycerol (DAG). The production of IP3 leads to mobilization of intracellular Ca+2, which later results in a sustained Ca+2 flux response that is maintained by an influx of extracellular Ca+2. In addition to degranulation, an increase in intracellular calcium concentration also activates the Ca2+/calmodulin-dependent serine phosphatase calcineurin. Calcineurin dephosphorylates the nuclear factor for T cell activation (NFAT) which exposes nuclear-localization signal sequence triggering translocation of the dephosphorylated NFAT-CaN complex to the nucleus. Once in the nucleus, NFAT regulates the transcription of several cytokine genes (Kambayashi et al. 2007, Hoth & Penner 1992, Ebinu et al. 2000, Siraganian et al).
References, PMID: 17336609, 20696166, 1309940, 10807788

Part of: Fc epsilon receptor (FCERI) signaling

Steps, following the curated links (steps without a link are placed after those that make their inputs):

Reaction 1: Recruitment of TEC kinases to p-SLP-76
TEC,BTK,ITK,(TXK) [cytosol] + PIP3 [plasma membrane] + p-5Y-LAT:p-SHC1:GRB2:SOS1:GADS:p-Y113,Y128,Y145-SLP-76:PLCG1:VAV [plasma membrane] -> p-5Y-LAT:p-SHC1:GRB2:SOS1:GADS:p-Y113,Y128,Y145-SLP-76:PLCG1:VAV:TEC kinases:PIP3 [plasma membrane]
Mast cells express four out of five Tec family members (i.e. BTK, ITK, RLK and TEC) and are activated upon cross-linking of FCERI. They are recruited to the membrane via the interaction of their PH domain with PtdIns(3,4,5)P3 phosphate and their SH2 domain with Y145 of SLP-76 (Kettner et al. 2003). BTK is more important for early response such as phosphorylation of PLC-gamma2 and Ca2+ mobilization, whereas ITK regulates the late responses such as changes in gene expression and cytokine secretion. BTK deficient mice have mild defects in degranulation and severe impairments in the production of proinflammatory cytokines upon FCERI cross-linking (Hata et al. 1998). ITK deficient mice have been reported to have reduced MC degranulation and responses to allergic asthma (Forssell et al. 2005). However, Bone marrow derived mast cells (BMMC) derived from ITK deficient mice display a normal degranulation response but secrete elevated level of cytokines (TNFa and IL-13) (Iyer & August 2008). TEC kinase is also one of the crucial regulators of murine mast cell function. TEC is phosphorylated and activated upon FCERI stimulation. TEC deficient bone marrow derived mast cells did not show any in vitro or in vivo defects in histamine release. However, the generation of the leukotriene LTC4 was severely impaired in the absence of TEC (Schmidt et al. 2009).
Where:
  TEC,BTK,ITK,(TXK) = any of BTK, TEC, ITK, TXK
  PIP3 = 1-phosphatidyl-1D-myo-inositol 3,4,5-trisphosphate(7-)
  p-5Y-LAT:p-SHC1:GRB2:SOS1:GADS:p-Y113,Y128,Y145-SLP-76:PLCG1:VAV = complex of p-5Y-LAT:p-SHC1:GRB2:SOS1:GADS:p-Y113,Y128,Y145-SLP-76:PLCG, VAV1,2,3
  p-5Y-LAT:p-SHC1:GRB2:SOS1:GADS:p-Y113,Y128,Y145-SLP-76:PLCG = complex of GADS:p-Y113,Y128,Y145-SLP-76, p-5Y-LAT:p-SHC1:GRB2:SOS1, PLC gamma1,2
  GADS:p-Y113,Y128,Y145-SLP-76 = complex of p-Y113,128,145-LCP2, GRAP2
  p-Y113,128,145-LCP2: with O4'-phospho-L-tyrosine at 113, O4'-phospho-L-tyrosine at 128, O4'-phospho-L-tyrosine at 145
  p-5Y-LAT:p-SHC1:GRB2:SOS1 = complex of p-SHC1:GRB2:SOS, p-5Y-LAT-2
  p-SHC1:GRB2:SOS = complex of p-Y239,Y240,Y317-SHC1-2, GRB2-1:SOS1
  p-Y239,Y240,Y317-SHC1-2: with O4'-phospho-L-tyrosine at 239, O4'-phospho-L-tyrosine at 240, O4'-phospho-L-tyrosine at 317
  GRB2-1:SOS1 = complex of GRB2-1, SOS1
  p-5Y-LAT-2: with O4'-phospho-L-tyrosine at 127, O4'-phospho-L-tyrosine at 132, O4'-phospho-L-tyrosine at 171, O4'-phospho-L-tyrosine at 191, O4'-phospho-L-tyrosine at 226
  PLC gamma1,2 = any of PLCG1, PLCG2
  VAV1,2,3 = any of VAV1, VAV2, VAV3
  p-5Y-LAT:p-SHC1:GRB2:SOS1:GADS:p-Y113,Y128,Y145-SLP-76:PLCG1:VAV:TEC kinases:PIP3 = complex of TEC,BTK,ITK,(TXK), PIP3, p-5Y-LAT:p-SHC1:GRB2:SOS1:GADS:p-Y113,Y128,Y145-SLP-76:PLCG, VAV1,2,3
References, PMID: 9547335, 19688741, 15778496, 12640123
Follows, from another pathway: Recruitment of VAV to p-SLP-76 (in FCERI mediated MAPK activation)
Followed by: step 2

Reaction 2: Phosphorylation of TEC kinases by p-SYK
p-5Y-LAT:p-SHC1:GRB2:SOS1:GADS:p-Y113,Y128,Y145-SLP-76:PLCG1:VAV:TEC kinases:PIP3 [plasma membrane] + ATP [cytosol] -> ADP [cytosol] + p-5Y-LAT:p-SHC1:GRB2:SOS1:GADS:p-Y113,Y128,Y145-SLP-76:PLCG1:VAV:p-TEC kinases:PIP3 [plasma membrane]
Catalyst: Clustered p:LYN:p-FCERI:IgE:allergen:p-6Y-SYK [plasma membrane], protein tyrosine kinase activity (active unit: p-6Y-SYK) (EC 2.7.10.2)
BTK/ITK are activated in a two step model. In the first step they are recruited to the membrane by binding to PIP3 or, alternatively with other binding partners like SLP-76. Once at the membrane SYK or Src-kinases in the vicinity phosphorylates Y551 (Y512 in ITK) in the activation loop of the catalytic domain of BTK to fully activate it (Rawlings et al. 1996, Park et al. 1996, Kawakami et al. 1994).
Where:
  p-5Y-LAT:p-SHC1:GRB2:SOS1:GADS:p-Y113,Y128,Y145-SLP-76:PLCG1:VAV:p-TEC kinases:PIP3 = complex of PIP3, p-5Y-LAT:p-SHC1:GRB2:SOS1:GADS:p-Y113,Y128,Y145-SLP-76:PLCG, VAV1,2,3, p-TEC kinases
  p-TEC kinases = any of p-Y551-BTK, p-Y512-ITK, p-Y519-TEC, p-Y420-TXK
  p-Y551-BTK: with O4'-phospho-L-tyrosine at 551
  p-Y512-ITK: with O4'-phospho-L-tyrosine at 512
  p-Y519-TEC: with O4'-phospho-L-tyrosine at 519
  p-Y420-TXK: with O4'-phospho-L-tyrosine at 420
  Clustered p:LYN:p-FCERI:IgE:allergen:p-6Y-SYK = complex of Allergen:p-LYN:p-FCERI:IgE aggregate, p-6Y-SYK
  Allergen:p-LYN:p-FCERI:IgE aggregate = complex of p-LYN:p-FCERI:IgE aggregate, Allergen
  p-LYN:p-FCERI:IgE aggregate = complex of p-FCERI aggregate, IgE, p-Y397-LYN
  IgE = complex of IgE Heavy Chain, Ig Antibody Light Chain
  IgE Heavy Chain = complex of Ig Heavy Chain V Region, IGHE
  Ig Heavy Chain V Region = any of IgH heavy chain V-III region VH26 precursor (IGHV3-23), IGHV7-81(1-?), IGHV(1-?), Ig heavy chain V-I region EU (IGHV1-69), Ig heavy chain V-I region HG3 (IGHV1-46), Ig heavy chain V-II region MCE (IGHV2-5), Ig heavy chain V-II region NEWM (IGHV4-59), Ig heavy chain V-II region OU (IGHV2-70), Ig heavy chain V-II region WAH (IGHV4-39), Ig heavy chain V-III region BRO (IGHV3-13), Ig heavy chain V-III region BUT (IGHV3-53), Ig heavy chain V-III region CAM (IGHV3-30), Ig heavy chain V-III region DOB (IGHV3-9), Ig heavy chain V-III region JON (IGHV3-7), Ig heavy chain V-III region KOL (IGHV3-33), Ig heavy chain V-III region TRO (IGHV3-11), Ig heavy chain V-III region WEA (IGHV3-48), Ig heavy chain V-II region ARH-77 (IGHV4-34), IGHV1-2
  Ig Antibody Light Chain = any of Ig Kappa, Ig Lambda
  Ig Kappa = complex of Ig Kappa Light Chain V Region, IGKC
  Ig Kappa Light Chain V Region = any of IGKV4-1, IGKV1-5, IGLV(23-?), IGKV A18 (IGKV2-29), Ig kappa chain V region EV15 (IGKV5-2), Ig kappa chain V-I region AG (IGKV1D-33), Ig kappa chain V-I region AU (IGKV1D-33), Ig kappa chain V-I region BAN (IGKV1-16), Ig kappa chain V-I region DEE (IGKV1D-39), Ig kappa chain V-I region Daudi (IGKV1D-39), Ig kappa chain V-I region Gal (IGKV1-17), Ig kappa chain V-I region HK101 (IGKV1D-16), Ig kappa chain V-I region Wes (IGKV1D-12), Ig kappa chain V-II region Cum (IGKV2D-40), Ig kappa chain V-II region FR (IGKV2D-28), Ig kappa chain V-II region RPMI 6410 (IGKV2-30), Ig kappa chain V-III region B6 (IGKV3-20), Ig kappa chain V-III region POM (IGKV3-15), Ig kappa chain V-III region VG (IGKV3-11), IGHV1-2, IGKV1-12, IGKV2-28 (IGKV2D-28), IGKV2D-30, IGKV3D-20
  Ig Lambda = complex of Ig Lambda C region, Ig Lambda Light Chain V Region
  Ig Lambda C region = any of IGLC1, IGLC2, IGLC3, IGLC6, IGLC7
  Ig Lambda Light Chain V Region = any of IGLV8-61(1-?), IGLV4-3, IGLV1-36(1-?), IGLV2-18(1-?), IGLV2-33(1-?), IGLV3-16(1-?), IGLV5-37(1-?), IGLV1-40(1-?), IGLV1-44(1-?), IGLV3-22(1-?), IGLV7-43(1-?), IGLV5-45(1-?), IGLV4-60(1-?), IGLV10-54(1-?), IGLV2-11(1-?), IGLV2-23(1-?), IGLV3-25(1-?), IGLV3-27(1-?), IGLV3-12(1-?), IGLV7-46(1-?), IGLV11-55(1-?), IGLV4-69(1-?), Ig lambda chain V region 4A (IGLV7-43), Ig lambda chain V-I region HA (IGLV1-47), Ig lambda chain V-I region NEW (IGLV1-51), Ig lambda chain V-I region NEWM (IGLV1-40), Ig lambda chain V-I region VOR (IGLV1-44), Ig lambda chain V-II region BOH (IGLV2-11), Ig lambda chain V-II region MGC (IGLV2-8), Ig lambda chain V-II region NEI (IGLV2-23), Ig lambda chain V-II region TOG (IGLV2-14), Ig lambda chain V-III region LOI (IGLV3-21), Ig lambda chain V-III region SH (IGLV3-19), Ig lambda chain V-IV region Bau (IGLV3-1), Ig lambda chain V-IV region Hil (IGLV3-25), Ig lambda chain V-IV region Kern (IGLV3-27), Ig lambda chain V-VI region AR (IGLV6-57)
  p-Y397-LYN: with O4'-phospho-L-tyrosine at 397
  p-6Y-SYK: with O4'-phospho-L-tyrosine at 348, O4'-phospho-L-tyrosine at 352, O4'-phospho-L-tyrosine at 525, O4'-phospho-L-tyrosine at 526, O4'-phospho-L-tyrosine at 131, O4'-phospho-L-tyrosine at 323
References, PMID: 8630736, 7518558, 8629002, 12573241
Followed by: step 3

Reaction 3: Autophosphorylation of BTK/ITK
p-5Y-LAT:p-SHC1:GRB2:SOS1:GADS:p-Y113,Y128,Y145-SLP-76:PLCG1:VAV:p-TEC kinases:PIP3 [plasma membrane] + ATP [cytosol] -> p-5Y-LAT:p-SHC1:GRB2:SOS1:GADS:p-Y113,Y128,Y145-SLP-76:PLCG1:VAV:p-2Y-TEC kinases [plasma membrane] + ADP [cytosol]
Catalyst: p-5Y-LAT:p-SHC1:GRB2:SOS1:GADS:p-Y113,Y128,Y145-SLP-76:PLCG1:VAV:p-TEC kinases:PIP3 [plasma membrane], protein tyrosine kinase activity (active unit: p-Y551-BTK) (EC 2.7.10.2)
After initial phosphorylation by SFK's, subsequently Y223 (Y180 in ITK and Y206 in TEC) in the SH3 domain of BTK is autophosphorylated, which may prevent inhibitory intramolecular interactions (Nore et al. 2003, Joseph et al. 2007, Park et al. 1996)
Where:
  p-5Y-LAT:p-SHC1:GRB2:SOS1:GADS:p-Y113,Y128,Y145-SLP-76:PLCG1:VAV:p-2Y-TEC kinases = complex of PIP3, p-2Y-TEC kinases, p-5Y-LAT:p-SHC1:GRB2:SOS1:GADS:p-Y113,Y128,Y145-SLP-76:PLCG, VAV1,2,3
  p-2Y-TEC kinases = any of p-Y223,Y551-BTK, p-Y206,Y519-TEC, p-Y180,Y512-ITK, p-Y91,Y420-TXK
  p-Y223,Y551-BTK: with O4'-phospho-L-tyrosine at 223, O4'-phospho-L-tyrosine at 551
  p-Y206,Y519-TEC: with O4'-phospho-L-tyrosine at 519, O4'-phospho-L-tyrosine at 206
  p-Y180,Y512-ITK: with O4'-phospho-L-tyrosine at 512, O4'-phospho-L-tyrosine at 180
  p-Y91,Y420-TXK: with O4'-phospho-L-tyrosine at 420, O4'-phospho-L-tyrosine at 91
References, PMID: 8630736, 17897671, 7518558, 8629002, 12573241
Followed by: step 4

Reaction 4: Phosphorylation of PLC-gamma
p-5Y-LAT:p-SHC1:GRB2:SOS1:GADS:p-Y113,Y128,Y145-SLP-76:PLCG1:VAV:p-2Y-TEC kinases [plasma membrane] + 4 ATP [cytosol] -> 4 ADP [cytosol] + p-5Y-LAT:p-SHC1:GRB2:SOS1:GADS:p-Y113,Y128,Y145-SLP-76:PLCG1:VAV:p-2Y-BTK/p-2Y-ITK:PIP3 [plasma membrane]
Catalyst: p-SYK/p-BTK [plasma membrane], protein tyrosine kinase activity (active unit: SYK/BTK) (EC 2.7.10.2)
Tyrosine phosphorylation of PLC-gamma enhances its catalytic activity. BTK and SYK are involved in the phosphorylation of PLC-gamma (PLCG). Phosphorylation of tyrosine residues 753, 759, 1197, and 1217 in PLCG2 and 771, 783, and 1254 in PLCG1 have been identified as BTK/SYK-dependent phosphorylation sites.
Where:
  p-5Y-LAT:p-SHC1:GRB2:SOS1:GADS:p-Y113,Y128,Y145-SLP-76:PLCG1:VAV:p-2Y-BTK/p-2Y-ITK:PIP3 = complex of p-5Y-LAT:p-SHC1:GRB2:SOS1:GADS:p-Y113,Y128,Y145-SLP-76:p-PLCG, PIP3, VAV1,2,3, p-TEC kinases
  p-5Y-LAT:p-SHC1:GRB2:SOS1:GADS:p-Y113,Y128,Y145-SLP-76:p-PLCG = complex of GADS:p-Y113,Y128,Y145-SLP-76, p-5Y-LAT:p-SHC1:GRB2:SOS1, p-4Y-PLCG
  p-4Y-PLCG = any of p-4Y-PLCG2, p-PLCG1
  p-4Y-PLCG2: with O4'-phospho-L-tyrosine at 753, O4'-phospho-L-tyrosine at 759, O4'-phospho-L-tyrosine at 1217, O4'-phospho-L-tyrosine at 1197
  p-PLCG1: with O4'-phospho-L-tyrosine at 472, O4'-phospho-L-tyrosine at 771, O4'-phospho-L-tyrosine at 783, O4'-phospho-L-tyrosine at 1253
  p-SYK/p-BTK = any of Clustered p:LYN:p-FCERI:IgE:allergen:p-6Y-SYK, p-5Y-LAT:p-SHC1:GRB2:SOS1:GADS:p-Y113,Y128,Y145-SLP-76:PLCG1:VAV:p-2Y-TEC kinases

Reaction 5: Hydrolysis of PIP2 by PLCG
PIP2 [plasma membrane] + H2O [cytosol] -> DAGs [plasma membrane] + IP3 [cytosol]
Catalyst: p-5Y-LAT:p-SHC1:GRB2:SOS1:GADS:p-Y113,Y128,Y145-SLP-76:PLCG1:VAV:p-2Y-BTK/p-2Y-ITK:PIP3 [plasma membrane], phosphatidylinositol-4,5-bisphosphate phospholipase C activity (active unit: p-4Y-PLCG) (EC 3.1.4.11)
Phosphoinositol 4,5-bisphosphate (PIP2) is cleaved in to two most important second messengers diacylglycerol (DAG) and Inositol 1,4,5-triphosphate (IP3) by phospholipase C (PLC). DAG remains within the membrane and activates protein kinase C (PKC) while IP3 leaves the cell membrane and binds to IP3 receptor that releases Ca2+ from endoplasmic reticulum (ER).
Where:
  PIP2 = 1-phosphatidyl-1D-myo-inositol 4,5-bisphosphate(5-)
  DAGs = diglyceride
  IP3 = 1D-myo-inositol 1,4,5-trisphosphate(6-)
References, PMID: 11395409
Leads on, in another pathway, to: RasGRP interacts with DAG and Ca2+ (in FCERI mediated NF-kB activation); Translocation of PKC theta to plasma membrane (in Downstream TCR signaling)

Reaction 6: IP3 binds to the IP3 receptor, opening the endoplasmic reticulum Ca2+ channel
4 IP3 [cytosol] + ITPR tetramers [endoplasmic reticulum membrane] -> ITPR:I(1,4,5)P3 tetramer [endoplasmic reticulum membrane]
Catalyst: ITPR tetramers [endoplasmic reticulum membrane], ligand-gated calcium channel activity
The IP3 receptor (IP3R) is an IP3-gated calcium channel. It is a large, homotetrameric protein, similar to other calcium channel proteins such as ryanodine. The four subunits form a 'four-leafed clover' structure arranged around the central calcium channel. Binding of ligands such as IP3 results in conformational changes in the receptor's structure that leads to channel opening.
Where:
  ITPR tetramers = any of ITPR1 tetramer, ITPR2 tetramer, ITPR3 tetramer
  ITPR1 tetramer = complex of 4 ITPR1
  ITPR2 tetramer = complex of 4 ITPR2
  ITPR3 tetramer = complex of 4 ITPR3
  ITPR:I(1,4,5)P3 tetramer = complex of 4 IP3, ITPR tetramers
Follows, from another pathway: PLC gamma 2-mediated PIP2 hydrolysis (in GPVI-mediated activation cascade); PLC-gamma1 hydrolyses PIP2 (in FCGR3A-mediated IL10 synthesis); BLNK (SLP-65) Signalosome hydrolyzes phosphatidyinositol bisphosphate forming diacylglycerol and inositol-1,4,5-trisphosphate (in Antigen activates B Cell Receptor (BCR) leading to generation of second messengers); Active PLCG1 hydrolyses PIP2 (in Role of phospholipids in phagocytosis); PI(4,5)P2 is hydrolysed to I(1,4,5)P3 and DAG by cytosolic PLC[2] at the plasma membrane (in Synthesis of IP3 and IP4 in the cytosol); PI(4,5)P2 is hydrolysed to I(1,4,5)P3 and DAG by tethered PLC[1] at the plasma membrane (in Synthesis of IP3 and IP4 in the cytosol); PL(C)D4:3xCa2+ hydrolse PI(4,5)P2 to I(1,4,5)P3 and DAG at the ER membrane (in Synthesis of IP3 and IP4 in the cytosol); I(1,3,4,5)P4 is dephosphorylated to I(1,4,5)P3 by PTEN in the cytosol (in Synthesis of IP3 and IP4 in the cytosol); I(1,4,5)P3 transports from the ER lumen to the cytosol (in IPs transport between ER lumen and cytosol); Activated Phospholipase C beta-1 hydrolyzes 1-Phosphatidyl-D-myo-inositol 4,5-bisphosphate (in Acetylcholine regulates insulin secretion); PIP2 hydrolysis (in PLC beta mediated events); PLC beta-mediated PIP2 hydrolysis (in G beta:gamma signalling through PLC beta)
Followed by: step 7
Leads on, in another pathway, to: Decreasing cGMP concentration promotes intracellular Ca2+ release in response to WNT (in Ca2+ pathway)

Reaction 7: IP3R:I(1,4,5)P3 tetramer transports Ca2+ from ER lumen to cytosol
Ca2+ [endoplasmic reticulum lumen] -> Ca2+ [cytosol]
Catalyst: ITPR:I(1,4,5)P3 tetramer [endoplasmic reticulum membrane], ligand-gated calcium channel activity (active unit: ITPR tetramers)
Activated by: IP3 [cytosol]
Inhibited by: AHCYL1:NAD+:ITPR1:I(1,4,5)P3 tetramer [endoplasmic reticulum membrane] (active unit: AHCYL1:NAD+)
IP3 promotes the release of intracellular calcium.
Where:
  AHCYL1:NAD+:ITPR1:I(1,4,5)P3 tetramer = complex of ITPR:I(1,4,5)P3 tetramer, AHCYL1:NAD+
  AHCYL1:NAD+ = complex of AHCYL1, NAD
Follows, from another pathway: Active PLCG1 hydrolyses PIP2 (in Role of phospholipids in phagocytosis)
Followed by: step 8
Leads on, in another pathway, to: Exocytosis of Insulin (in Regulation of insulin secretion); Protein Kinase C beta (PKC-beta, PRKCB) is activated (in Activation of NF-kappaB in B cells); DAG and Ca+2 bind to PKC and tether it to membrane (in VEGFR2 mediated cell proliferation); STIM1 oligomerizes (in Antigen activates B Cell Receptor (BCR) leading to generation of second messengers); Ca-dependent events

Reaction 8: Calcium binds calmodulin
4 Ca2+ + CALM1 -> CALM1:4xCa2+
Location: cytosol
Upon increase in calcium concentration, calmodulin (CaM) is activated by binding to four calcium ions (Crouch and Klee 1980).
Where:
  CALM1:4xCa2+ = complex of 4 Ca2+, CALM1
References, PMID: 7407067
Follows, from another pathway: Transport of Ca++ from platelet dense tubular system to cytoplasm (in Elevation of cytosolic Ca2+ levels); Calcium influx via CRAC (in Elevation of cytosolic Ca2+ levels); Calcium Influx via TRPC1 (in Antigen activates B Cell Receptor (BCR) leading to generation of second messengers); PIEZO1 trimer passively transports cations across the plasma membrane according to their electrochemical gradients (in High laminar flow shear stress activates signaling by PIEZO1 and PECAM1:CDH5:KDR in endothelial cells); TRPV4 tetramer:CALM1:Ca2+ transports calcium ions (Ca2+) from the extracellular region to the cytosol (in High laminar flow shear stress activates signaling by PIEZO1 and PECAM1:CDH5:KDR in endothelial cells)
Followed by: step 9
Leads on, in another pathway, to: Calmodulin binds CAMK4 (in CREB1 phosphorylation through the activation of CaMKII/CaMKK/CaMKIV cascasde); TRPV4 tetramer binds CALM1:Ca2+ (calmodulin:Ca2+) (in High laminar flow shear stress activates signaling by PIEZO1 and PECAM1:CDH5:KDR in endothelial cells); Calcineurin binds NFATC1,2,3 (in Calcineurin activates NFAT); Activated calmodulin binds ADCY1,ADCY8 (in CREB1 phosphorylation through the activation of Adenylate Cyclase); MYLK (MLCK) Active Calmodulin Binding (in Smooth Muscle Contraction); eNOS:Caveolin-1 complex binds to CaM (in eNOS activation); Calmodulin activates Cam-PDE 1 (in Cam-PDE 1 activation); CaMKII binds activated calmodulin (in Long-term potentiation); GRK2 binds CALM1:4Ca2+ (in Calmodulin induced events); Activation of RasGRF (in Ras activation upon Ca2+ influx through NMDA receptor); Inactive catalytic PP2B is activated by the binding of calmodulin (in DARPP-32 events)

Reaction 9: Activation of Calcineurin
4 Ca2+ + PPP3R1:PPP3CA,B + CALM1:4xCa2+ -> PPP3R1:PPP3CA,B:Calmodulin:Ca2+
Location: cytosol
Calcineurin (CaN), also called protein phosphatase 2B (PP2B), is a calcium/Calmodulin (CaM)-dependent serine/threonine protein phosphatase. It exists as a heterodimer consisting of CaM-binding catalytic subunit CaN A chain and a Ca+2 binding regulatory CaN B chain. At low calcium concentrations, CaN exists in an inactive state, where the autoinhibitory domain (AID) binds to the active-site cleft. Upon an increase in calcium concentration CaM binds to Ca+2 ions and gets activated. Active CaM binds to CaN regulatory domain (RD) and this causes release of the AID and activation of the phosphatase (Rumi-Masante et al. 2012). Binding of calcium to CaN B regulatory chain also causes a conformational change of the RD of CaN A chain (Yang & Klee 2000).
Where:
  PPP3R1:PPP3CA,B = complex of PPP3CA,B:Fe3+:Zn2+, PPP3R1
  PPP3CA,B:Fe3+:Zn2+ = complex of PPP3CA,B, Fe3+, Zn2+
  PPP3CA,B = any of PPP3CB, PPP3CA
  PPP3R1:PPP3CA,B:Calmodulin:Ca2+ = complex of PPP3R1:Ca2+, PPP3CA,B:Calmodulin
  PPP3R1:Ca2+ = complex of 4 Ca2+, PPP3R1
  PPP3CA,B:Calmodulin = complex of CALM1:4xCa2+, PPP3CA,B:Fe3+:Zn2+
References, PMID: 22100452, 11015619, 11123943, 18296442
Follows, from another pathway: Translocation and activation of PKC alpha in response to WNT signaling (in Ca2+ pathway); Decreasing cGMP concentration promotes intracellular Ca2+ release in response to WNT (in Ca2+ pathway)
Followed by: step 10
Leads on, in another pathway, to: Calcineurin binds and dephosphorylates NFAT1 in response to WNT/Ca2+ signaling (in Ca2+ pathway)

Reaction 10: Calcineurin binds and dephosphorylates NFAT
p-NFATC1,2,3 + H2O + PPP3R1:PPP3CA,B:Calmodulin:Ca2+ -> NFAT:CaN:CaM + 13 Pi
Location: cytosol
Catalyst: PPP3R1:PPP3CA,B:Calmodulin:Ca2+, calmodulin-dependent protein phosphatase activity (EC 3.1.3.16)
Nuclear factor of activated T-cells (NFAT) is a transcription factor which induces genes responsible for cytokine production, for cell-cell interactions etc. NFAT transcription activity is modulated by calcium and Calcineurin concentration. In resting cells NFAT is phosphorylated and resides in the cytoplasm. Phosphorylation sites are located in NFAT's regulatory domain in three different serine rich motifs, termed SRR1, SP2 and SP. Upon stimulation, these serine residues are dephosphorylated by calcineurin, that thought to cause exposure of nuclear localization signal sequences triggering translocation of the dephosphorylated NFAT-CaN complex to the nucleus. Among all the phosphorylation sites one of the site in SRR-2 motif is not susceptable to dephosphorylation by CaN (Takeuchi et al. 2007, Hogan et al. 2003).
Where:
  p-NFATC1,2,3 = any of p-12S-NFATC1, p-13S-NFATC3, p-14S-NFATC2
  p-12S-NFATC1: with O-phospho-L-serine at 175, O-phospho-L-serine at 176, O-phospho-L-serine at 178, O-phospho-L-serine at 179, O-phospho-L-serine at 181, O-phospho-L-serine at 233, O-phospho-L-serine at 237, O-phospho-L-serine at 241, O-phospho-L-serine at 278, O-phospho-L-serine at 286, O-phospho-L-serine at 290, O-phospho-L-serine at 257
  p-13S-NFATC3: with O-phospho-L-serine at 168, O-phospho-L-serine at 169, O-phospho-L-serine at 171, O-phospho-L-serine at 172, O-phospho-L-serine at 174, O-phospho-L-serine at 236, O-phospho-L-serine at 240, O-phospho-L-serine at 244, O-phospho-L-serine at 288, O-phospho-L-serine at 296, O-phospho-L-serine at 300, O-phospho-L-serine at 344, O-phospho-L-serine at 265
  p-14S-NFATC2: with O-phospho-L-serine at 171, O-phospho-L-serine at 172, O-phospho-L-serine at 174, O-phospho-L-serine at 175, O-phospho-L-serine at 177, O-phospho-L-serine at 213, O-phospho-L-serine at 217, O-phospho-L-serine at 221, O-phospho-L-serine at 268, O-phospho-L-serine at 274, O-phospho-L-serine at 276, O-phospho-L-serine at 280, O-phospho-L-serine at 326, O-phospho-L-serine at 243
  NFAT:CaN:CaM = complex of PPP3R1:PPP3CA,B:Calmodulin:Ca2+, Dephosphorylated NFAT
  Dephosphorylated NFAT = any of p-S243-NFATC2, p-S257-NFATC1, p-S265-NFATC3
  p-S243-NFATC2: with O-phospho-L-serine at 243
  p-S257-NFATC1: with O-phospho-L-serine at 257
  p-S265-NFATC3: with O-phospho-L-serine at 265
References, PMID: 17502104, 12975316, 10860980, 8799126, 8631904, 11030334
Followed by: step 11

Reaction 11: Translocation of CaN:CaM:NFAT to nucleus
NFAT:CaN:CaM [cytosol] -> NFAT:CaN:CaM [nucleoplasm]
Dephosphorylated NFAT-calcineurin (CaN) complex translocates to nucleus, where it activates transcription of several cytokine genes (e.g. IL2).
References, PMID: 11030334
Leads on, in another pathway, to: p-STAT1 and NFATC1 bind the TBX21 gene (in Differentiation of naive CD4+ T cells to T helper 1 cells (Th1 cells))

Participating genes (104): AHCYL1, BTK, CALM1, GRAP2, GRB2, IGHE, IGHV, IGHV1-2, IGHV1-46, IGHV1-69, IGHV2-5, IGHV2-70, IGHV3-11, IGHV3-13, IGHV3-23, IGHV3-30, IGHV3-33, IGHV3-48, IGHV3-53, IGHV3-7, IGHV3-9, IGHV4-34, IGHV4-39, IGHV4-59, IGHV7-81, IGKC, IGKV1-12, IGKV1-16, IGKV1-17, IGKV1-5, IGKV1D-12, IGKV1D-16, IGKV1D-33, IGKV1D-39, IGKV2-29, IGKV2-30, IGKV2D-28, IGKV2D-30, IGKV2D-40, IGKV3-11, IGKV3-15, IGKV3-20, IGKV3D-20, IGKV4-1, IGKV5-2, IGLC1, IGLC2, IGLC3, IGLC6, IGLC7, IGLV, IGLV1-36, IGLV1-40, IGLV1-44, IGLV1-47, IGLV1-51, IGLV10-54, IGLV11-55, IGLV2-11, IGLV2-14, IGLV2-18, IGLV2-23, IGLV2-33, IGLV2-8, IGLV3-1, IGLV3-12, IGLV3-16, IGLV3-19, IGLV3-21, IGLV3-22, IGLV3-25, IGLV3-27, IGLV4-3, IGLV4-60, IGLV4-69, IGLV5-37, IGLV5-45, IGLV6-57, IGLV7-43, IGLV7-46, IGLV8-61, ITK, ITPR1, ITPR2, ITPR3, LAT, LCP2, LYN, NFATC1, NFATC2, NFATC3, PLCG1, PLCG2, PPP3CA, PPP3CB, PPP3R1, SHC1, SOS1, SYK, TEC, TXK, VAV1, VAV2, VAV3